MNXR178017: 3'-phosphoadenylyl-sulfate:thiol S-sulfotransferase

Reaction: adenosine 3',5'-bisphosphate + S-alkyl thiosulfate = 3'-phosphoadenylyl sulfate + Thiols
Not balanced or not checked.
Compounds:
- adenosine 3',5'-bisphosphate (MNXM1103458; chebi:58343), C10H11N5O10P2, charge -4, SMILES NC1=NC=NC2=C1N=CN2[C@@H]1O[C@H](COP(=O)([O-])[O-])[C@@H](OP(=O)([O-])[O-])[C@H]1O
- S-alkyl thiosulfate (MNXM96392; chebi:58619), H3O3S2*, charge -1, SMILES [H][*]([H])([H])SS(=O)(=O)[O-]
- 3'-phosphoadenylyl sulfate (MNXM1104555; chebi:58339), C10H11N5O13P2S, charge -4, SMILES NC1=NC=NC2=C1N=CN2[C@@H]1O[C@H](COP(=O)([O-])OS(=O)(=O)[O-])[C@@H](OP(=O)([O-])[O-])[C@H]1O
- Thiols (MNXM683597; seedM:cpd28262), HS*, charge 0, SMILES [*]S[H]
EC numbers: 2.8.2.16 (thiol sulfotransferase)

The same reaction in each source database:
- ModelSEED rxn27316 (3'-phosphoadenylyl-sulfate:thiol S-sulfotransferase; PAPS sulfotransferase; THIOL-SULFOTRANSFERASE-RXN.c; adenosine 3'-phosphate 5'-sulphatophosphate sulfotransferase; phosphoadenylylsulfate-thiol sulfotransferase; thiol sulfotransferase): 3-phosphoadenylylsulfate + Thiols = Adenosine 3-5-bisphosphate + H+ + S-Alkyl thiosulfate
